Organism: Streptococcus pyogenes serotype M28 (strain MGAS6180)

Sub-pathway: D-fructose 6-phosphate from N-acetylneuraminate
Step 3 of 5: N-acetylmannosamine-6-phosphate 2-epimerase, gene nanE (M28_Spy0206), UniProt Q48VD6, EC 5.1.3.9
  an N-acyl-D-mannosamine 6-phosphate => an N-acyl-D-glucosamine 6-phosphate [RHEA:23932]
  aldehydo-N-acetyl-D-mannosamine 6-phosphate => N-acetyl-D-glucosamine 6-phosphate [RHEA:25257]
  Evidence for the pathway: by sequence model

Pathway: N-acetylneuraminate degradation (amino-sugar metabolism) in Streptococcus pyogenes serotype M28 (strain MGAS6180).
